Organism: Homo sapiens
Source: DisGeNet, disease

Members (12):
1. CCL2, CFL1, CHKA, FGFR2, MTHFR, PAX3, PCMT1, PCYT1A, PDGFRA, PON1, TXN2, VANGL2

Category: Rachischisis